Organism: Mycobacterium bovis (strain BCG / Pasteur 1173P2)

Sub-pathway: D-glycero-alpha-D-manno-heptose 7-phosphate and D-glycero-beta-D-manno-heptose 7-phosphate from sedoheptulose 7-phosphate
Step 1 of 1: Phosphoheptose isomerase, gene gmhA (BCG_0146), UniProt A1KET4, EC 5.3.1.28
  2 D-sedoheptulose 7-phosphate = D-glycero-alpha-D-manno-heptose 7-phosphate + D-glycero-beta-D-manno-heptose 7-phosphate [RHEA:27489]
  Cofactors: Zn(2+)
  Location: Cytoplasm
  Function: Catalyzes the isomerization of sedoheptulose 7-phosphate in D-glycero-D-manno-heptose 7-phosphate.
  Evidence for the pathway: by sequence model

Pathway: D-glycero-D-manno-heptose 7-phosphate biosynthesis (carbohydrate biosynthesis) in Mycobacterium bovis (strain BCG / Pasteur 1173P2).
